Data on one enzyme class from the literature (BRENDA)

Yoshida, R.; Yoshimura, T.; Hemmi, H. Biosynthetic machinery for C25,C25-diether archaeal lipids from the hyperthermophilic archaeon Aeropyrum pernix (2018), Biochem. Biophys. Res. Commun., 497, 87-92 .
Organisms: Aeropyrum pernix
Natural substrates and products: all-trans-pentaprenyl diphosphate + sn-glycerol 1-phosphate -> sn-3-O-(farnesylgeranyl)glycerol 1-phosphate + diphosphate
Substrates and products: all-trans-pentaprenyl diphosphate + sn-glycerol 1-phosphate -> sn-3-O-(farnesylgeranyl)glycerol 1-phosphate + diphosphate (does not act on geranylgeranyl diphosphate)
Function: physiological function (the enzyme catalyses the first pathway-specific step in the biosynthesis of the core membrane C25,C25-diether lipids in some archaea)

Enzyme: EC 2.5.1.155: phosphoglycerol geranylfarnesyltransferase.
MetaCyc pathways: C25,25 CDP-archaeol biosynthesis
Yoshida 2018, Names used: APE_0621; geranylfarnesylglyceryl phosphate synthase; GFGP synthase